Pathway figure: Metformin Is a Pyridoxal-5′-phosphate (PLP)-Competitive Inhibitor of SHMT2
Paper: Metformin Is a Pyridoxal-5′-phosphate (PLP)-Competitive Inhibitor of SHMT2. Angela Tramonti, et al. Cancers (Basel). 2021 Aug;13(16):4009. PMC8393646, F9
Text mining of the figure suggests these Homo sapiens genes: SHMT2, 100187907, MTHFR
Text mining of the figure suggests these Mus musculus genes: Shmt2, Apo, thf, Mthfr

Caption: Metformin and SHMT2 functioning: a working model. The pharmacological capacity of metformin to operate as a PLP-competitive inhibitor of the oligomeric state of mitochondrial SHMT2 might offer a new perspective for understanding the anti-cancer mechanism of action of metformin. First, mitochondrial SHMT2 is the key channeler of serine-derived carbon into the cytoplasmic and mitochondrial 1C pools of THF-based cofactors that are required not only for nucleotide synthesis but also for mitochondrial respiration, including assembly of the mCI, tRNA formylation-driven translation of mitochondrially encoded proteins, and methylation transfer reactions in cancer cells. Second, the selective advantage provided by the (SHMT2) mitochondrial 1C metabolism versus the (SHMT1) cytosolic pathway is based on the ability of the SHMT2-dependent rate of mitochondrial serine-to-formate catabolism to regulate a master metabolic switch in nucleotide and AMPK-sensed energy metabolism. Third, the inactive apo-SHMT2 dimer is recognized as an unexpected driver of immune signaling capable of promoting inflammatory cytokine signaling via interaction with the deubiquitylating BRCC36 isopeptidase complex (BRISC). The ability of metformin to directly target the enzymatic activity of SHMT2 may improve our understanding of the SGOC metabolism-related anti-tumor actions of metformin, which should not exclusively be viewed as a downstream consequence of mCI targeting, but also as a causal upstream inhibitory effect against SHMT2-driven mitochondrial serine catabolism. Although weak, the PLP-competitive behavior of metformin hindering the formation of active holo-SHMT2 tetramers might synergize with unfavorable catalytic conditions characteristic of the folate trap imposed by vitamin B12 deficiency (e.g., decreased formation of the SHMT2 substrate THF and augmented levels of folate-trapping intermediates that inhibit SHMT2 activity) occurring upon metformin treatment.
